L-proline biosynthesis in Burkholderia cenocepacia (strain ATCC BAA-245 / DSM 16553 / LMG 16656 / NCTC 13227 / J2315 / CF5610) (Burkholderia cepacia (strain J2315))

Class: Amino-acid biosynthesis

Sub-pathway: L-glutamate 5-semialdehyde from L-glutamate
Step 1 of 2: Glutamate 5-kinase, gene proB (BceJ2315_33770), UniProt B4E5W9, EC 2.7.2.11
  L-glutamate + ATP = L-glutamyl 5-phosphate + ADP [RHEA:14877]
  Location: Cytoplasm
  Function: Catalyzes the transfer of a phosphate group to glutamate to form L-glutamate 5-phosphate.
  Evidence for the pathway: by sequence model
